Pathway figure: ATF4 regulates the serine synthetic and mitochondrial Folate-mediated 1C metabolism pathway
Paper: Role of the ISR-ATF4 pathway and its cross talk with Nrf2 in mitochondrial quality control. Shuya Kasai, et al. J Clin Biochem Nutr. 2019 Jan;64(1):1-12. PMC6348405, F4
Candidate Homo sapiens genes, from OCR of the figure and alias matching: CTH, CBS, PSPH, PSAT1, SHMT2, PHGDH, MTHFD2

Caption: ATF4 regulates the serine synthetic and mitochondrial Folate-mediated 1C metabolism pathway. Several ATF4 target genes are involved in serine synthesis, 1C unit metabolism, purine synthesis and glutathione synthesis. The expression of PHGDH, PSAT1 and PSPH increases serine synthesis. Serine is incorporated into glutathione synthesis as well as into 1C unit metabolism. Expression of xCT, CTH and CBS increases glutathione synthesis. The expression of SHMT2 and MTHFD2 accelerates NADPH production, fMet synthesis and purine synthesis, which are important for mitochondrial redox homeostasis, mitochondrial translation and DNA replication, respectively. SHMT2-mediated tRNA methylation is important for the translation of mitochondria-encoded electrophile transport chain. In proliferating cells, CHO-THF and CH2-THF generated in the cytosol is utilized for purine and thymidine synthesis, respectively. 3PG, 3-phospho-glycerate; 3PHP, 3-phospho-hydroxypyruvate; CBS, cystathionine-β-synthase; CH2-THF, 5,10-methylene-THF; CH+-THF, 5,10-methenyl-THF; CHO-THF, 10-formyl-THF; CTH, cystathionase; dTMP, thymidine monophosphate; dTTP, thymidine triphosphate; fMet, N-formylmethionine; MTHFD2, methylene-tetrahydrofolate dehydrogenase 2; PHGDH, phosphoglycerate dehydrogenase; PSAT1, phosphoserine aminotransferase 1; PSer, 3-phospho-serine; PSPH, phosphoserine phosphatase; SHMT2, mitochondrial serine hydroxymethyl transferase 2; THF, tetrahydrofolate.
